A KEGG ortholog group

Functional classification
  KEGG Orthology (KO) > Brite Hierarchies > Protein families: genetic information processing > Ubiquitin system
  KEGG Orthology (KO) > Brite Hierarchies > Protein families: genetic information processing > DNA repair and recombination proteins
  Enzymes > 2. Transferases > 2.3  Acyltransferases > 2.3.2  Aminoacyltransferases > 2.3.2.31  RBR-type E3 ubiquitin transferase
  Ubiquitin system > Ubiquitin ligases (E3) > Single Ring-finger type E3 > RBR proteins
  DNA repair and recombination proteins > Eukaryotic type > DSBR (double strand breaks repair) > Other DSBR factors > Ubiquitin ligases

This ortholog is E3 ubiquitin-protein ligase RNF169.
KEGG ortholog K20805
Symbol: RNF169
EC: 2.3.2.31

Genes in model organisms
  Homo sapiens (human): RNF169
  Mus musculus (house mouse): Rnf169
  Rattus norvegicus (rat): Rnf169
  Danio rerio (zebrafish): rnf169

Cross-references
  GO: 0070530

References
  Chen J et al. Ring finger protein RNF169 antagonizes the ubiquitin-dependent signaling cascade at sites of DNA damage. J Biol Chem 287:27715-22 (2012) PMID:22733822
